COVID-19 Causal Network (part 2 of 3)
Organism: Homo sapiens
SIGNOR pathway: SIGNOR-CCN

Causal relations, from stimulus to outcome:
EGFR (Epidermal growth factor receptor) [receptor] up-regulates the activity of GRB2 by binding.
  Evidence (PMID 7518560; Mus musculus, NIH-3T3 cell): Erbb1 recruites grb2 through sh2 domain;from these studies, we concluded that grb2 binds directly to the egfr at y-1068, to a lesser extent at y-1086, and indirectly at y-1173. Egfr has six binding sites for the adapter protein grb2, and erbb4 has five, each with different binding strength several tyrosine-based motifs recruit a number of signal transducers to the phosphorylated form of erbb1 such as the adaptor proteins growth-factor-receptor bound-2 (grb2) and src-homology-2-containing (shc).

MAS1 (Proto-oncogene Mas) [receptor] down-regulates Inflammation (phenotype) (indirect).
  Evidence (PMID 23488800; Homo sapiens): The discovery that Ang-(1-7) offsets the major biological effects of Ang II has contributed to the realization that the RAS is composed of two opposing axes. The first axis is constituted by the enzyme ACE, with Ang II as the end product, and the AT1 receptor as the main effector mediating the biological actions of Ang II. The second axis results from ACE2-mediated hydrolysis of Ang II, leading to production of Ang-(1-7), with Mas receptor as the main effector conveying the vasodilator, antiproliferative, anti-inflammatory and anti-fibrotic effects of Ang-(1-7). Activation of the ACE2/Ang-(1-7)/Mas axis decreases inflammatory cell function and fibrogenesis in diverse models of human diseases.

MAS1 [receptor] down-regulates the activity of AGTR1 [receptor] by binding.
  Evidence (PMID 15809376; Homo sapiens, HEK-293 cell): our findings demonstrate that the protein encoded by the Mas proto-oncogene exhibits direct antagonistic properties on the AT1 receptor in vitro and that this oligomeric interaction may represent a natural state for these receptors in vivo in some tissues. the present findings in native tissues suggest that the Mas receptor can act as an in vivo functional antagonist of the AT1 receptor owing to formation of a hetero-oligomeric complex

MAS1 [receptor] up-regulates the activity of FLNA by binding.
  Evidence (PMID 26460884; Homo sapiens): We further determined that GPCRs, AT1R, and MAS directly recruited FLNa and promoted its phosphorylation by cellular S/T kinases in an agonist-dependent manner. Our studies thus provide a structural framework for filamin in GPCR signaling, potentially regulating a variety of cellular responses. MAS likely binds filamin constitutively and hence leads to constitutive filamin phosphorylation. These results emphasize that it is the active receptor that mediates filamin phosphorylation by PKA or other cellular S/T kinases

ACE (Angiotensin-converting enzyme) [receptor] up-regulates the quantity of Angiotensin-2 [extracellular] by cleavage.
  Evidence (PMID 32201502; Homo sapiens): Ang I is subsequently converted into the major RAS effector peptide Ang II or Ang (1–8), through activity of the zinc-dependent protease ACE, which hydrolyzes two amino acids from the carboxy terminus of Ang I

TNFRSF1A (Tumor necrosis factor receptor superfamily member 1A) [receptor] up-regulates the activity of TRADD by binding.
  Evidence (PMID 11502070; Homo sapiens): The death domain of tnfrsf1a provides a novel molecular interface that interacts specifically with the death domain of tradd.
  Evidence (PMID 7758105; Homo sapiens, HEK-293 cell): We have identified a novel 34 kda protein, designated tradd, that specifically interacts with an intracellular domain of tnfr1 tradd interacts with the death domain of tnfrsf1a to initiate distinct signaling cascades for two of the most important biological activities of tnf, nf-kb activation and programmed cell death tradd, a novel protein that specifically interacts with the death domain of tnfr1 and activates signaling pathways for both of these activities when overexpressed.

FAS (Tumor necrosis factor receptor superfamily member 6) [receptor] up-regulates the activity of FADD by binding.
  Evidence (PMID 21959933; Homo sapiens): Aggregation-induced conformational changes in fas lead to the formation of the death-inducing signalling complex (disc) which involves recruitment of the adaptor protein fadd/mort1 through a homotypic interaction of death domains, present in both the intracellular region of fas and the c-terminus of fadd.

AGTR1 (Type-1 angiotensin II receptor) [receptor] up-regulates Inflammation (phenotype) (indirect).
  Evidence (PMID 32201502; Homo sapiens): Ang II binding to AT1 receptors has been implicated in inflammatory responses. Activation of this Ang II–AT1 receptor-dependent pathway is widely accepted to lead to organ damage and fibrosis.

AGTR1 [receptor] up-regulates Fibrosis (phenotype) (indirect).
  Evidence (PMID 32201502; Homo sapiens): Ang II binding to AT1 receptors has been implicated in inflammatory responses. Activation of this Ang II–AT1 receptor-dependent pathway is widely accepted to lead to organ damage and fibrosis.

TGFBR1 (TGF-beta receptor type-1) [receptor] increases the expression of SERPINE1 [extracellular] by transcriptional regulation (indirect).
  Evidence (PMID 28520219; Homo sapiens): The transforming growth factor-β pathway is the major driver of fibrotic response. Plasminogen activator inhibitor-1 (PAI-1) is a crucial downstream target of this pathway. Transforming growth factor-β positively regulates PAI-1 gene expression via two main pathways including Smad-mediated canonical and non-canonical pathways.

TGFBR1 [receptor] up-regulates the activity of SMAD3 by phosphorylation at Ser423 (SPSIRCSsVS), Ser425 (SIRCSSVs).
  Evidence (PMID 19458083; Mus musculus, Mv1Lu cell, C2C12 cell): A major event leading to smad3 activation is the tgf-beta-induced, tbetari-mediated phosphorylation at two c-terminal serine residues, ser-423 and ser-425, which triggers dissociation of smad3 from its receptors to form a complex with smad4 and accumulate in the nucleus
  Evidence (PMID 19458083; Mus musculus, Mv1Lu cell, C2C12 cell): A major event leading to Smad3 activation is the TGF-beta-induced, TbetaRI-mediated phosphorylation at two C-terminal serine residues, Ser-423 and Ser-425, which triggers dissociation of Smad3 from its receptors to form a complex with Smad4 and accumulate in the nucleus

TGFBR1 [receptor] up-regulates the activity of TRAF6 by binding.
  Evidence (PMID 18922473; Homo sapiens, HEK-293 cell): We report here that TRAF6 is specifically required for the Smad-independent activation of JNK and p38 and its carboxyl TRAF homology domain physically interacts with TGF-² receptors

TGFBR2 (TGF-beta receptor type-2) [receptor] up-regulates the activity of TGFBR1 [receptor] by phosphorylation at Ser172 (SLDRPFIsEGTTLKD), Thr176 (PFISEGTtLKDLIYD).
  Evidence (PMID 8576253; Homo sapiens): Recent studies have revealed that upon TGF-beta binding several serine and threonine residues in the GS domain of TGF-beta type I receptor (T beta R-I) are phosphorylated by TGF-beta type II receptor (T beta R-II) and that the phosphorylation of GS domain is essential for TGF-beta signalingThese observations indicate that serine 172 and threonine 176 of T beta R-I are dispensable for extracellular matrix protein production but essential to the growth inhibition by TGF-beta

AGTR2 (Type-2 angiotensin II receptor) [receptor] up-regulates Apoptosis (phenotype) (indirect).
  Evidence (PMID 32201502; Homo sapiens): AT2 receptor stimulation has been associated, for instance, with protection of the brain against ischemia [94]. In essence, AT2 receptors are linked to vasodilatation, release of nitric oxide, tissue development and remodeling, by stimulating apoptosis and inhibition of cell growth

ACE2 [receptor] up-regulates the quantity of Angiotensin 1-7 [extracellular] by cleavage.
  Evidence (PMID 32201502; Homo sapiens): At first, ACE2 has been demonstrated to induce conversion of Ang I into Ang (1–7) by means of intermediate production of Ang (1–9), a fragment with unknown function.

IFNAR (complex: IFNAR1, IFNAR2) [receptor] up-regulates the activity of TYK2 by binding.
  Evidence (PMID 15120645; Homo sapiens): Despite signaling through distinct receptor complexes, type I IFNs and IFN-lambda activate similar signaling events and biological activities, consistent with their common ability to mediate an antiviral state in cells (Fig. 6). In both cases, receptor engagement leads via the activation of the Jak kinases Jak1 and Tyk2 to the activation of the IFN-stimulated gene factor 3 (ISGF3) transcription complex, composed of latent transcriptional factors of the Signal Transducers and Activators of Transcription (STAT) family, Stat1 and Stat2, and of the interferon regulatory factor (IRF) IRF9 (ISGF3g or p48).

IFNAR (complex) [receptor] up-regulates the activity of PI3K (complex) by binding.
  Evidence (PMID 21631354; Homo sapiens): These results indicate that NF-κB activation by IFN via the PI3K pathway is distinct from the ISRE-driven mechanism in regulating gene expression. Activation of PI3K/AKT by IFN has also been described through the insulin receptor substrate 1 (Uddin and others 1997) and through the direct interaction of PI3K with IFNAR1, which also leads to induction of NF-κB activity

IFNAR (complex) [receptor] up-regulates the activity of JAK1 by binding.
  Evidence (PMID 15120645; Homo sapiens): Despite signaling through distinct receptor complexes, type I IFNs and IFN-lambda activate similar signaling events and biological activities, consistent with their common ability to mediate an antiviral state in cells (Fig. 6). In both cases, receptor engagement leads via the activation of the Jak kinases Jak1 and Tyk2 to the activation of the IFN-stimulated gene factor 3 (ISGF3) transcription complex, composed of latent transcriptional factors of the Signal Transducers and Activators of Transcription (STAT) family, Stat1 and Stat2, and of the interferon regulatory factor (IRF) IRF9 (ISGF3g or p48).

CoV2 Spike protein-ACE2 (complex: S, ACE2) [receptor] up-regulates Membrane_fusion (phenotype) (indirect).
  Evidence (PMID 32221306; Homo sapiens): We demonstrated that SARS-CoV-2 S protein entry on 293/hACE2 cells is mainly mediated through endocytosis, and that PIKfyve, TPC2, and cathepsin L are critical for virus entry. We further found that SARS-CoV-2 S protein could trigger syncytia in 293/hACE2 cells independent of exogenous protease.
  Evidence (PMID 32231345; Homo sapiens; doi.org/10.1101/2020.03.09.983247): Unlike SARS-CoV, live SARS-CoV-2-infected cells were found to form typical syncytium, suggesting that SARS-CoV-2 may mainly utilize the plasma membrane fusion pathway to enter and replicate inside host cells. Consistently, in the cell-cell fusion system, SARS-CoV-2 S protein could effectively mediate the formation of syncytium between the effector cell and the target cell in the absence of an exogenous proteolytic enzyme, e.g., trypsin, while SARS-CoV S protein could not. Actually, the plasma membrane fusion pathway is more efficient than the endosomal membrane fusion pathway for most viruses because the latter is more prone to activating the host cell antiviral immunity.

CoV2 Spike protein-ACE2 (complex) [receptor] up-regulates Receptor_mediated_ endocytosis (phenotype) (indirect).
  Evidence (PMID 32221306; Homo sapiens): We demonstrated that SARS-CoV-2 S protein entry on 293/hACE2 cells is mainly mediated through endocytosis, and that PIKfyve, TPC2, and cathepsin L are critical for virus entry. We further found that SARS-CoV-2 S protein could trigger syncytia in 293/hACE2 cells independent of exogenous protease.

CoV2 Spike protein-ACE2 (complex) [receptor] up-regulates AP-2/clathrin vescicle (complex) [receptor] (indirect).
  Evidence (PMID 17522231): These results suggest that when SARS-CoV binds ACE2 it is internalized and penetrates early endosomes in a clathrin-dependent manner  The clathrin-dependent endocytosis is initiated by the binding of adaptor protein 2 (AP2) complexes to the cytoplasmic tail of the cell-surface receptors, which recruits clathrins

TLRs (protein family: TLR4, TLR3, TLR5, TLR2, TLR1, TLR10, TLR9, TLR8, TLR7, TLR6) [receptor] up-regulates the activity of MYD88 by binding.
  Evidence (PMID 22664090; Mus musculus): To initiate the innate immune response, Toll-like receptors (TLRs) associate with cytoplasmic adaptor proteins through TIR (Toll/interleukin-1 receptor) domain interactions. The four principal signaling adaptor proteins include MyD88, MAL, TRIF and TRAM, and the fifth protein SARM, involved in negative regulation of TLR pathways, is usually considered a part of the TIR domain-containing adaptor protein group

TLRs (protein family) [receptor] up-regulates the activity of TICAM1 by binding.
  Evidence (PMID 22664090; Mus musculus): To initiate the innate immune response, Toll-like receptors (TLRs) associate with cytoplasmic adaptor proteins through TIR (Toll/interleukin-1 receptor) domain interactions. The four principal signaling adaptor proteins include MyD88, MAL, TRIF and TRAM, and the fifth protein SARM, involved in negative regulation of TLR pathways, is usually considered a part of the TIR domain-containing adaptor protein group

BCL2L11 (Bcl-2-like protein 11) up-regulates Apoptosis (phenotype) (indirect).
  Evidence (PMID 17960585; Homo sapiens, HEP-3B cell): Transforming growth factor-beta (TGF-beta) signaling is known to depend on the formation of Smad2/3-Smad4 transcription regulatory complexes. Functional analysis revealed that Smad3 and Smad4 were the predominant mediators of TGF-beta-induced apoptosis in Hep3B cells. We provide evidence that up-regulation of Bcl-2-interacting mediator of cell death (Bim), under the transcriptional control of Smad3-Smad4 signaling, is crucial to TGF-beta-induced apoptosis in Hep3B cells.

BCL2L11 up-regulates the activity of BAX by binding.
  Evidence (PMID 11997495; Homo sapiens, HEK-293 cell): We have shown that the interaction of the bims and bimad isoforms with bax leads to a conformational change in this protein analogous to that triggered by the bh3-only protein bid.We find short peptides representing the alpha-helical bh3 domains of bid or bim are capable of inducing oligomerization of bak and bax to release cytochrome.

ERN1 (Serine/threonine-protein kinase/endoribonuclease IRE1) down-regulates the activity of JNK (protein family) (indirect).
  Evidence (PMID 31226023; Homo sapiens): The kinase activity of IRE1 also activates a signaling cascade that ultimately activates c-Jun N-terminal kinase (JNK)

ERN1 increases the expression of XBP1 by post transcriptional regulation.
  Evidence (PMID 31226023; Homo sapiens): Upon activation by oligomerization and autophosphorylation, the cytosolic RNase domain of IRE1 mediates an unconventional splicing of the mRNA of X-box-binding protein 1 (XBP1). The spliced and frameshifted transcript encodes XBP1S, a bZIP transcription factor inducing the expression of numerous UPR effector genes that enhance ER folding capacity.

EIF4E (Eukaryotic translation initiation factor 4E) up-regulates Protein_synthesis (phenotype) (indirect).
  Evidence (PMID 15094766; Homo sapiens): A key player in the regulation of translation is the mRNA 5' cap-binding protein eIF4E, which is the rate-limiting member of the eIF4F complex

CTSL (Procathepsin L) up-regulates the activity of S (Spike glycoprotein, Severe acute respiratory syndrome coronavirus 2) [extracellular] by cleavage.
  Evidence (PMID 32142651; Homo sapiens, CACO-2 cell): SARS-2-S can use both CatB/L as well as TMPRSS2 for priming in these cell lines.

CTSB (Cathepsin B) up-regulates the activity of S (Spike glycoprotein, Severe acute respiratory syndrome coronavirus 2) [extracellular] by cleavage.
  Evidence (PMID 32142651; Homo sapiens, CACO-2 cell): SARS-2-S can use both CatB/L as well as TMPRSS2 for priming in these cell lines.

HSPA5 (Endoplasmic reticulum chaperone BiP) down-regulates the activity of ERN1 by binding.
  Evidence (PMID 31226023; Homo sapiens): Besides being activated like PERK via dissociation of GRP78, IRE1 is also activated by direct binding of the unfolded protein to its N-terminal luminal domain

HSPA5 down-regulates the activity of EIF2AK3 by binding.
  Evidence (PMID 31226023; Homo sapiens): In the stressed ER, protein chaperone GRP78 binds to unfolded proteins and dissociates from the luminal domain of PERK, leading to oligomerization and activation of PERK by autophosphorylation.

HSPA5 down-regulates the activity of ATF6 by binding.
  Evidence (PMID 31226023; Homo sapiens): Similar to PERK and IRE1, ATF6 is activated by ER stress-induced dissociation from GRP78

EIF2AK2 (Interferon-induced, double-stranded RNA-activated protein kinase) up-regulates Immune_response (phenotype) (indirect).
  Evidence (PMID 27712625; Homo sapiens): The activated kinases then phosphorylate the signal transducers and transcription factors STAT1 and STAT2, which form a complex with IRF9 (ISGF3) that enters the nucleus to transactivate promoters of an antiviral gene expression program. Genes that are specifically upregulated by IFNs are collectively called ISGs (IFN-stimulated genes). The kinase PKR is an ISG product acting as a signaling PRR on one hand (see earlier), but its main function in antiviral defense is the inhibition of protein synthesis.PKR has a broad antiviral spectrum.

EIF2AK2 down-regulates the activity of EIF2S1 by phosphorylation.
  Evidence (PMID 31226023; Homo sapiens): Besides PERK, eIF2α can also be phosphorylated by three other kinases: heme-regulated inhibitor kinase (HRI), general control nonderepressible 2 (GCN2), and PKR. PKR is an interferon-stimulated gene (ISG) activated by binding of double-stranded RNA (dsRNA), a common intermediate during the replication of DNA and RNA viruses. Together, these four eIF2α kinases and their convergent downstream signaling pathways are known as the integrated stress response (ISR)

FLNA (Filamin-A) up-regulates the activity of MAP2K4 by binding.
  Evidence (PMID 20156194; Homo sapiens): We used Filamin-A-deficient cells to show that Filamin A enhances MKK7 activation and is important for synergistic stress-induced JNK activation in vivo. Thus Filamin A is a novel member of the group of scaffold proteins whose function is to link two MAPKKs together and promote JNK activation. The present study provides evidence that Filamin A is one of the 'binder' molecules presumed to directly and closely connect MKK4 and MKK7 so that they can mediate this tyrosine/threonine phosphorylation. We showed that Filamin A (as well as Filamin B and C) associate with MKK7 and MKK4, but not with JNK1 itself

FLNA up-regulates the activity of MAP2K7 by binding.
  Evidence (PMID 20156194; Homo sapiens): We used Filamin-A-deficient cells to show that Filamin A enhances MKK7 activation and is important for synergistic stress-induced JNK activation in vivo. Thus Filamin A is a novel member of the group of scaffold proteins whose function is to link two MAPKKs together and promote JNK activation. The present study provides evidence that Filamin A is one of the 'binder' molecules presumed to directly and closely connect MKK4 and MKK7 so that they can mediate this tyrosine/threonine phosphorylation. We showed that Filamin A (as well as Filamin B and C) associate with MKK7 and MKK4, but not with JNK1 itself

MAP2K4 (Dual specificity mitogen-activated protein kinase kinase 4) up-regulates the activity of JNK (protein family) by phosphorylation.
  Evidence (PMID 8974401; Homo sapiens, COS-7 cell): A MAP kinase kinase kinase (MAPKKK), termed ASK1, was identified that activated two different subgroups of MAP kinase kinases (MAPKK), SEK1 (or MKK4) and MKK3/MAPKK6 (or MKK6), which in turn activated stress-activated protein kinase (SAPK, also known as JNK; c-Jun amino-terminal kinase) and p38 subgroups of MAP kinases, respectively.
  Evidence (PMID 11062067; Homo sapiens): Here we report that mkk4 shows a striking preference for the tyrosine residue (tyr-185), and mkk7 a striking preference for the threonine residue (thr-183) in three sapk1/jnk1 isoforms tested (jnk1 alpha 1, jnk2 alpha 2 and jnk3 alpha 1).
  Evidence (PMID 21561061; Homo sapiens, HuH-7 cell): Activation of JNK pathway components in 3b-expressing cells was assessed by analyzing levels of active phosphorylated formsof JNK and its upstream kinase MEK4. An enhanced phosphor-ylation of JNK and MEK4 was observed in cells expressing 3b ascompared to control cells expressing GFP

MAP2K4 up-regulates the activity of p38 (protein family) by phosphorylation.
  Evidence (PMID 7839144; Chlorocebus aethiops, COS-7 cell): Two human MAP kinase kinases (MKK3 and MKK4) were cloned that phosphorylate and activate p38 MAP kinase.

MAP2K4 up-regulates the activity of MAPK8 by phosphorylation at Thr183 (AGTSFMMtPYVVTRY), Tyr185 (TSFMMTPyVVTRYYR).
  Evidence (PMID 9724739; Homo sapiens, HEK-293 cell): MKK4/7, in turn, phosphorylates JNK on residues 183 and 185 (17 –20). Activated JNK phosphorylates its substrates, c-Jun, ATF2, ELK1, and p53

MAP2K6 (Dual specificity mitogen-activated protein kinase kinase 6) up-regulates the activity of p38 (protein family).
  Evidence (PMID 9430721; Chlorocebus aethiops): The p38 MAP kinase kinase MKK6 is identified as a common activator of p38 alpha, p38 beta 2, and p38 gamma MAP kinase isoforms
  Evidence (PMID 10480932; Homo sapiens): P38 mitogen-activated protein kinase, and its direct activator MKK6 are rapidly activated in response to TGF-beta.

CASP9 (Caspase-9) up-regulates the activity of CASP3 by cleavage.
  Evidence (PMID 9390557; Homo sapiens, HeLa cell): Activated caspase-9 in turn cleaves and activates caspase-3. Mutation of the active site of caspase-9 attenuated the activation of caspase-3 and cellular apoptotic response in vivo, indicating that caspase-9 is the most upstream member of the apoptotic protease cascade.
  Evidence (PMID 15657060; Homo sapiens): Following autoprocessing in the apoptosome, caspase-9 cleaves and activates caspase-3.

BID (BH3-interacting domain death agonist) down-regulates the activity of BCL2L1 by binding.
  Evidence (PMID 22464442; Homo sapiens, MCF-7 cell): Overexpression of antiapoptotic proteins including Bcl-XL and/or Bcl-2 contributes to tumor initiation, progression, and resistance to therapy by direct interactions with proapoptotic BH3 proteins. Release of BH3 proteins from antiapoptotic proteins kills some cancer cells and sensitizes others to chemotherapy. Binding of Bcl-XL and Bcl-2 to the BH3 proteins Bad, Bid, and the three major isoforms of Bim was measured for fluorescent protein fusions in live cells using fluorescence lifetime imaging microscopy and fluorescence resonance energy transfer.

BID up-regulates BAX by binding.
  Evidence (PMID 15574335; Homo sapiens): We find short peptides representing the alpha-helical bh3 domains of bid or bim are capable of inducing oligomerization of bak and bax to release cytochrome cthe first alfa helix of bax plays a necessary role in its ligand-induced activation by the bh3-only proteins bid and puma

PPP2CA (Serine/threonine-protein phosphatase 2A catalytic subunit alpha isoform) down-regulates the activity of IRF3 [nuclear factor] by dephosphorylation.
  Evidence (PMID 24726876; Homo sapiens): RACK1 Negatively Regulates the Type I IFN pathway. Here we report that IRF3 is deactivated via dephosphorylation mediated by the serine and threonine phosphatase PP2A and its adaptor protein RACK1. The PP2A-RACK1 complex negatively regulated the IRF3 pathway after LPS or poly(I:C) stimulation or Sendai virus (SeV) infection.

SMAD3 up-regulates Fibrosis (phenotype) (indirect).
  Evidence (PMID 30017632; Homo sapiens): Transforming growth factor-β1 (TGF-β1) is considered as a crucial mediator in tissue fibrosis and causes tissue scarring largely by activating its downstream small mother against decapentaplegic (Smad) signaling. Different TGF-β signalings play different roles in fibrogenesis. TGF-β1 directly activates Smad signaling which triggers pro-fibrotic gene overexpression. Excessive studies have demonstrated that dysregulation of TGF-β1/Smad pathway was an important pathogenic mechanism in tissue fibrosis. Smad2 and Smad3 are the two major downstream regulator that promote TGF-β1-mediated tissue fibrosis, while Smad7 serves as a negative feedback regulator of TGF-β1/Smad pathway thereby protects against TGF-β1-mediated fibrosis.

CYCS (Cytochrome c) up-regulates the activity of CASP9 by binding.
  Evidence (PMID 9390557; Homo sapiens, HeLa cell): Caspase-9 and apaf-1 bind to each other via their respective nh2-terminal ced-3 homologous domains in the presence of cytochrome c and datp, an event that leads to caspase-9 activation.

CYCS up-regulates the activity of APAF1 by binding.
  Evidence (PMID 15907471; Homo sapiens): Cytochrome c (Cyt c) is then released from the intermembrane space of the mitochondrion into the cytosol, where it binds to apoptotic protease-activating factor 1 (Apaf-1) in the presence of ATP/dATP to form the apoptosome.
  Evidence (PMID 15829969; Homo sapiens): During apoptosis, Apaf-1 binds to cytochrome c and in the presence of ATP/dATP forms an apoptosome, leading to the recruitment and activation of the initiator caspase, caspase-9.
  Evidence (PMID 9267021; Homo sapiens; Cytochrome C released from mitochondria): Once released from mitochondria, cytochrome c binds to Apaf-1, which may trigger the activation of caspase-3 in the presence of dATP.
  Evidence (PMID 16977332; Homo sapiens): Apaf-1 exists in an inactive conformation in cells and is activated through binding to cytochrome c and dATP.

BAX (Apoptosis regulator BAX) up-regulates CYCS by relocalization.
  Evidence (PMID 10629050; Homo sapiens; Translocation from Mitochondria to Cytosol): The integration of bax oligomers in the outer mitochondrial membrane is followed by cytochrome crelease

BCL2L1 (Bcl-2-like protein 1) down-regulates BAX by binding.
  Evidence (PMID 9670005; Homo sapiens): The presence of an anti-apoptotic molecule such as bcl-2 or bcl-xl can inhibit the activation of bax following a death signal.

BCL2L1 down-regulates the activity of APAF1 by binding.
  Evidence (PMID 9539746; Homo sapiens): These experiments demonstrate that bcl-xl associates with caspase-9 and apaf-1, and show that bcl-xl inhibits the maturation of caspase-9 mediated by apaf-1.

TRAF3 (TNF receptor-associated factor 3) up-regulates the activity of TBK1 by binding.
  Evidence (PMID 24622840; Homo sapiens): MAVS also interacts with STING that locates at the ER (endoplasmic reticulum), and induces the ubiquitination and dimerization of STING. The activated STING recruits TBK1 and IRF3 and contributes to the phosphorylation of IRF3 mediated by TBK1.

G3BP1 (Ras GTPase-activating protein-binding protein 1) up-regulates the activity of EIF2AK2 by binding.
  Evidence (PMID 25520508; Homo sapiens): We show that G3BP1 can activate effectors of the innate immune transcriptional program, culminating in enhanced expression of a set of cytokines. We demonstrate that a subset of PKR is recruited to SGs, that close-proximity interactions between G3BP1 and PKR complexes increase in response to stress and PKR activation, that once activated PKR no longer associates with SGs, and that the PXXP domain of G3BP1 is essential for PKR recruitment to SGs and PKR activation in cells. Together, these findings suggest that G3BP1 plays an important role in the recruitment of PKR to SGs and suggest that activation of PKR can take place at the SG.

G3BP1 up-regulates Stress_granules (phenotype) (indirect).
  Evidence (PMID 25520508; Homo sapiens): Ras-GTPase-activating protein (SH3 domain) binding protein 1 (G3BP1) is a stress granule-resident protein that nucleates stress granule assembly and is also inactivated or coopted by many viruses to promote productive infection

G3BP1 up-regulates the activity of G3BP2 by binding.
  Evidence (PMID 23279204; Homo sapiens, HEK-293 cell): Ras-GTPase-activating protein SH3 domain-binding protein 1 (G3BP1) is a component of SGs that initiates the assembly of SGs by forming a multimer. In this study, we examined the role of G3BP2, a close relative of G3BP1, in SG formation. Although single knockdown of either G3BP1 or G3BP2 in 293T cells partially reduced the number of SG-positive cells induced by arsenite, the knockdowns of both genes significantly reduced the number. G3BP2 formed a homo-multimer and a hetero-multimer with G3BP1. Moreover, like G3BP1, the overexpression of G3BP2 induced SGs even without stress stimuli.

EIF4EBP1 (Eukaryotic translation initiation factor 4E-binding protein 1) down-regulates the activity of EIF4E by binding.
  Evidence (PMID 23584478; Homo sapiens): The rate-limiting factor for translation is eukaryotic translation initiation factor 4E (eIF4E), which is negatively regulated by eIF4E-binding protein 1 (4E-BP1).

IKBKE (Inhibitor of nuclear factor kappa-B kinase subunit epsilon) up-regulates the activity of TBK1 by binding.
  Evidence (PMID 24622840; Homo sapiens): STING recruits TBK1 and IKKε and forms the TBK1-IKKε complex via the association with TRAF3. The TBK1 complex induces the phosphorylation, dimerization, and nuclear translocation of IRF3.

CASP8 (Caspase-8) up-regulates Apoptosis (phenotype) (indirect).
  Evidence (PMID 14585074; Homo sapiens): Downstream of caspase-8 activation, apoptosis induction takes place

CASP8 up-regulates the activity of CASP9 (indirect).
  Evidence (PMID 10988287; in vitro): One indirect means through which caspase-8 might regulate caspase-9 activation is through a bcl-2-regulated pathway.

CASP8 up-regulates the activity of BID by cleavage at Asp60 (GYDELQTdGNRSSHS).
  Evidence (PMID 9727492; Homo sapiens, MCF-7 cell): Caspase-8 cleaves bid at aspartic acid residue 60 (asp60) cleavage of bid by casp8 releases its potent proapoptotic activity

CASP8 up-regulates the activity of CASP3 by cleavage.
  Evidence (PMID 16964285; Homo sapiens, HEK-293 cell): Casp8 induces apoptosis by directly activating casp3.

CASP8 up-regulates CASP6 by cleavage.
  Evidence (PMID 9727491; Homo sapiens): Casp8 can activate downstream caspases like caspase-6, and caspase-7 by directly cleaving them.

MAVS (Mitochondrial antiviral-signaling protein) up-regulates the activity of IKBKE by binding.
  Evidence (PMID 25636800; Homo sapiens): After ligand binding, cGAS and RIG-I signal through respective adaptor proteins STING and MAVS to recruit the kinases IKK and TBK1, which then activate the transcription factors NF-κB and interferon regulatory factor 3 (IRF3), respectively.

MAVS up-regulates the activity of TBK1 by binding.
  Evidence (PMID 25636800; Homo sapiens): After ligand binding, cGAS and RIG-I signal through respective adaptor proteins STING and MAVS to recruit the kinases IKK and TBK1, which then activate the transcription factors NF-κB and interferon regulatory factor 3 (IRF3), respectively.

MAVS up-regulates the activity of IRF3 [nuclear factor] by binding.
  Evidence (PMID 25636800; Homo sapiens): Phosphorylated MAVS and STING then bind to a positively charged surface of interferon regulatory factor 3 (IRF3) and thereby recruit IRF3 for its phosphorylation and activation by TBK1.

MAVS up-regulates the activity of STING1 by binding.
  Evidence (PMID 24622840; Homo sapiens): MAVS also interacts with STING that locates at the ER (endoplasmic reticulum), and induces the ubiquitination and dimerization of STING. The activated STING recruits TBK1 and IRF3 and contributes to the phosphorylation of IRF3 mediated by TBK1.

STING1 (Stimulator of interferon genes protein) up-regulates the activity of TBK1 by binding.
  Evidence (PMID 24622840; Homo sapiens): MAVS also interacts with STING that locates at the ER (endoplasmic reticulum), and induces the ubiquitination and dimerization of STING. The activated STING recruits TBK1 and IRF3 and contributes to the phosphorylation of IRF3 mediated by TBK1.

LARP4B (La-related protein 4B) up-regulates the activity of PABPC1 by binding.
  Evidence (PMID 20573744; Homo sapiens): Here we show that LARP4B is a cytoplasmic protein that co-sediments with polysomes and accumulates upon stress induction in stress granules. Biochemical studies further show that the protein interacts with two key factors of the translational machinery, namely, the cytoplasmic poly(A) binding protein (PABPC1) and the receptor for activated C Kinase (RACK1). The biochemical and functional data of LARP4B presented in this study suggest a possible mode of action of LARP4B in translation. Assuming that LARP4B interacts with mRNA-associated PABPC1 and RACK1 simultaneously, it may form a bridge between the 3′ end of mRNAs and the initiating ribosome. This process would lead to mRNA circularization, possibly in an analogous way as it has been described for PABPC1 and eIF4G, the scaffold protein of the cap-binding complex.

LARP4B up-regulates Stress_granules (phenotype) (indirect).
  Evidence (PMID 20573744; Homo sapiens): Here we show that LARP4B is a cytoplasmic protein that co-sediments with polysomes and accumulates upon stress induction in stress granules.

LARP4B up-regulates Protein_synthesis (phenotype) (indirect).
  Evidence (PMID 20573744; Homo sapiens): Our data suggest LARP4B to act as a general stimulatory factor of translation, associated in poly(A)-mRNA-bound mRNP complexes. Under physiological conditions, LARP4B co-sedimented with polysomes in cellular extracts, suggesting a role in translation. In agreement with this notion, overexpression of LARP4B stimulated protein synthesis, whereas knockdown of the factor by RNA interference impaired translation of a large number of cellular mRNAs.

IFIH1 (Interferon-induced helicase C domain-containing protein 1) up-regulates the activity of MAVS by binding.
  Evidence (PMID 19052324; Homo sapiens): Initially, RIG-I and MDA5 sense dsRNA in the cytoplasm, produced as a by-product of RNA virus replication.Once one or both of these sensors are activated, they interact with a mitochondrial membrane protein called MAVS (mitochondrial antiviral) (also called IPS1, Cardif, and VISA). They signal to the mitochondrial membrane protein MAVS, which in turn activates the kinases TBK1 and IKKɛ.

EIF2AK3 (Eukaryotic translation initiation factor 2-alpha kinase 3) up-regulates EIF2AK3 by phosphorylation at Tyr619 (NKVDDCNyAIKRIRL).
  Evidence (PMID 17998206; Homo sapiens): We show that perk is capable of autophosphorylating on tyrosine residues in vitro and in vivo. We further show that tyrosine 615, which is embedded in a highly conserved region of the kinase domain of perk, is essential for autocatalytic activity.

EIF2AK3 down-regulates the activity of EIF2S1 by phosphorylation.
  Evidence (PMID 31226023; Homo sapiens): Activated PERK phosphorylates the α subunit of eukaryotic initiation factor 2 (eIF2α), which inhibits the conversion of inactive GDP-bound eIF2α back to the active GTP-bound form, thereby suppressing translation initiation.

TBK1 (Serine/threonine-protein kinase TBK1) up-regulates the activity of IRF3 [nuclear factor] by phosphorylation at Ser398 (VDLHISNsHPLSLTS), Thr404 (NSHPLSLtSDQYKAY), Ser386 (ARVGGASsLENTVDL), Ser396 (NTVDLHIsNSHPLSL), Ser385 (MARVGGAsSLENTVD), Ser405 (SHPLSLTsDQYKAYL).
  Evidence (PMID 18440553; in vitro): Virus-induced phosphoactivation of irf-3, thought to be mediated directly or indirectly by ikk? And/or tbk1 occurs in the c-terminal region of irf-3 at seven ser/thr residues, 385sslentvdlhisnshplslts405 (fig. 1a).Within This region, irf-3 has two phosphorylation sites: site 1 includes ser385 and ser386, whereas site 2 includes ser396, ser398, ser402, ser405, and thr404.
  Evidence (PMID 24622840; Homo sapiens): STING recruits TBK1 and IKKε and forms the TBK1-IKKε complex via the association with TRAF3. The TBK1 complex induces the phosphorylation, dimerization, and nuclear translocation of IRF3.
  Evidence (PMID 14679297; Homo sapiens, T-lymphocyte): We show that purified recombinant ikk-epsilon and tbk1 directly phosphorylate the critical serine residues in irf3 allowing its translocation into the nucleus and production of interferon type i.

TBK1 up-regulates AKT (protein family) by phosphorylation at Ser473 (RPHFPQFsYSASGTA).
  Evidence (PMID 21329883; Homo sapiens): Upon mitogen stimulation, triggering of the innate immune response, re-exposure to glucose, or oncogene activation, tbk1 is recruited to the exocyst, where it activates akt. Akt is a direct tbk1 substrate that connects tbk1 to prosurvival signaling.

TBK1 up-regulates the activity of IKBKE by binding.
  Evidence (PMID 18353649; Homo sapiens): Whereas nemo assembles some but not all ikk complexes [12,13], recent reports provide strong experimental evidence for a role of tank [also called traf-interacting protein (i-traf)], nak-associated protein (nap1) and similar to nap1 tbk1 adaptor (sintbad) in the assembly of tbk1 and ikk-e kinase complexes that phosphorylate irf3 and irf7 and promote type i ifn gene induction

TBK1 up-regulates the activity of NfKb-p65/p50 (complex) [nuclear factor] by phosphorylation.
  Evidence (PMID 15489227; Homo sapiens): Constitutive and interleukin-1-inducible Phosphorylation of p65 NF-{kappa}B at Serine 536 Is Mediated by Multiple Protein Kinases Including I{kappa}B Kinase (IKK)-{alpha}, IKK{beta}, IKK{epsilon}, TRAF Family Member-Associated (TANK)-binding Kinase 1 (TBK1). Overexpressed ikkepsilon and tbk1 phosphorylate ser-536 in vivo and in vitro.

TRAF6 (TNF receptor-associated factor 6) up-regulates the activity of MAP3K7 by ubiquitination at Lys34 (NFEEIDYkEIEVEEV).
  Evidence (PMID 18758450; Homo sapiens): Intriguingly, TGF-beta-induced TRAF6-mediated Lys 63-linked polyubiquitylation of TAK1 Lys 34 correlates with TAK1 activation. Our data show that TGF-beta specifically activates TAK1 through interaction of TbetaRI with TRAF6, whereas activation of Smad2 is not dependent on TRAF6.

ERK1/2 (protein family: MAPK3, MAPK1) up-regulates AP1 (complex) [nuclear factor] by phosphorylation at Thr331 (CTPVVTCtPSCTAYT), Ser374 (PSSDSLSsPTLLAL), Thr232 (GGLPEVAtPESEEAF), Thr325 (TELEPLCtPVVTCTP).
  Evidence (PMID 12972619; Homo sapiens): In a previous study we have observed that exposure of nih 3t3 cells to pdgf or serum leads to c-fos phosphorylation by erk on specific residues, thr232, thr325, thr331, and ser374, within the cooh-terminal c-fos tad we have recently shown that erk phosphorylates multiple residues within the carboxylterminal transactivation domain (tad) of c-fos, thus resulting in its increased transcriptional activity.
  Evidence (PMID 7816602; Homo sapiens): Phosphorylation of the c-fos and c-jun hob1 motif stimulates its activation capacity here we show that the hob1-containing activation domain of c-fos is stimulated by ha-ras in vivo and phosphorylated by a map kinase family member in vitro and that mutating t232 to ala abolishes both functions.

ERK1/2 (protein family) up-regulates ATF2 [nuclear factor] by phosphorylation at Thr69 (SVIVADQtPTPTRFL).
  Evidence (PMID 20068231; Homo sapiens): Phosphorylation of thr-69 by mapk14 and mapk11, and at thr-71 by mapk1/erk2, mapk3/erk1, mapk11, mapk12 and mapk14 in response to external stimulus like insulin causes increased transcriptional activity.

JNK (protein family: MAPK8, MAPK9, MAPK10) up-regulates Apoptosis (phenotype) (indirect).
  Evidence (PMID 18931691; Homo sapiens): JNKs activate apoptotic signaling by the upregulation pro-apoptotic genes via the transactivation of specific transcription factors or by directly modulating the activities of mitochondrial pro- and anti-apoptotic proteins through distinct phosphorylation events.

JNK (protein family) up-regulates the activity of AP1 (complex) [nuclear factor] by binding.
  Evidence (PMID 24315690; Homo sapiens): In addition to the possible regulation of the transcription factor c-Jun by phosphorylation via the c-Jun N-terminal kinase (JNK) or the kinases ERK1, ERK2 and GSK3β, further signaling pathways lead to an up-regulation of c-Jun protein and thus AP-1 activity

JNK (protein family) up-regulates ATF2 [nuclear factor] by phosphorylation at Thr71 (IVADQTPtPTRFLKN), Thr69 (SVIVADQtPTPTRFL).
  Evidence (PMID 15916964; Homo sapiens): Phosphorylation of atf2 by jnk/p38 on thr69/71 is prerequisite to its transcriptional activities

JNK (protein family) up-regulates the activity of BCL2 by phosphorylation at Ser70 (RDPVARTsPLQTPAA).
  Evidence (PMID 11323415; in vitro): JNK1 directly phosphorylates Bcl2 at Ser70 in vitro and co-localizes with Bcl2 in mitochondrial membranes in vivo.

p38 (protein family: MAPK13, MAPK12, MAPK11, MAPK14) destabilizes BCL2L11 by phosphorylation at Ser69 (GPLAPPAsPGPFATR).
  Evidence (PMID 15486195; Rattus norvegicus): Ser69 can also be phosphorylated by JNK and p38MAPK at least in vitro. Phosphorylation of BimEL on Ser69 promotes its ubiquitination.

p38 (protein family) up-regulates the activity of DDIT3 [nuclear factor] by phosphorylation.
  Evidence (PMID 8650547; in vitro): Stress-Induced Phosphorylation and Activation of the Transcription Factor CHOP (GADD153) by p38 MAP Kinase

AKT (protein family: AKT1, AKT2, AKT3) down-regulates the activity of CASP9 by phosphorylation at Ser196 (KLRRRFSsLHFMVEV).
  Evidence (PMID 9812896; in vitro): Akt phosphorylated recombinant Casp9 in vitro on serine-196 and inhibited its protease activity.

AKT (protein family) down-regulates Apoptosis (phenotype) (indirect).
  Evidence (PMID 14663477; in vitro): Multiple studies supporting the role of Akt in apoptosis suppression have connected Akt to cell death regulation either by demonstrating its downregulation following pro-apoptotic insults, or by using gene-transfer experiments that transduce both activated, anti-apoptotic and inactive, pro-apoptotic mutants of Akt.

AKT (protein family) up-regulates IKK-complex (complex) by phosphorylation.
  Evidence (PMID 19609947; Homo sapiens, thymoma cell): Although there are likely to be multiple levels of crosstalk between the pi3k-akt and nf-kb pathways, one mechanism has been attributed to direct phosphorylation of the amino acid residue t23 on ikb kinase alfa (ikkalfa) by akt, thereby leading to activation of this kinase upstream of nf-kb akt mediates ikkalpha phosphorylation at threonine 23 akt transiently associates in vivo with ikk and induces ikk activation. Akt mediates ikkalfa phosphorylation at threonine 23.Akt phosphorylates ikkalpha on t23, and this phosphorylation event is a prerequisite for the phosphorylation of p65 at s534 by ikkalpha and beta

AKT (protein family) down-regulates the activity of BAD by phosphorylation at Ser118 (GRELRRMsDEFVDSF).
  Evidence (PMID 9346240; Homo sapiens, neuron): Experiments in this study reveal that akt phosphorylates bad both in vitro and in vivo and that akt-mediated phosphorylation of bad effectively blocks bad induced cell death.[...] In addition, these findings implicate a particular phosphorylation site on bad, serine 136, in the suppression of bad-mediated death by akt.[...]The Phosphorylation of bad may lead to the prevention of cell death via a mechanism that involves the selective association of the phosphorylated forms of bad with 14-3-3 protein isoforms. Akt phosphorylates bad in vitro and in vivo we show that growth factor activation of the pi3'k/akt signaling pathway culminates in the phosphorylation of the bcl-2 family member bad, thereby suppressing apoptosis and promoting cell survival. Akt phosphorylates bad in vitro and in vivo erbb-mediated phosphorylation of bad by akt promotes survival by blocking the interaction of this pro-apoptotic molecule with bcl-2 and bcl-x proteins

Viral_dsRNA (stimulus) up-regulates EIF2AK2 (indirect).
  Evidence (PMID 31226023; Homo sapiens): PKR is an interferon-stimulated gene (ISG) activated by binding of double-stranded RNA (dsRNA), a common intermediate during the replication of DNA and RNA viruses.

Viral_dsRNA (stimulus) up-regulates IFIH1.
  Evidence (PMID 19052324; Homo sapiens): Initially, RIG-I and MDA5 sense dsRNA in the cytoplasm, produced as a by-product of RNA virus replication.Once one or both of these sensors are activated, they interact with a mitochondrial membrane protein called MAVS (mitochondrial antiviral) (also called IPS1, Cardif, and VISA). They signal to the mitochondrial membrane protein MAVS, which in turn activates the kinases TBK1 and IKKɛ.

Genes: 3a, 3b, 6, 7a, 7b, 8a, 8b, 9b, ACE, ACE2, AGT, AGTR1, AGTR2, AKT1, AKT2, AKT3, AP2A2, AP2B1, AP2M1, AP2S1, APAF1, ATF2, ATF4, ATF6, BAD, BAX, BCL2, BCL2L1, BCL2L11, BID, CASP1, CASP3, CASP6, CASP8, CASP9, CCL2, CHUK, CLTA, CLTB, CLTC, CLTCL1, CREB1, CSNK2A1, CTSB, CTSL, CYCS, DDIT3, DDX1, DDX21, E, EGF, EGFR, EIF2AK2, EIF2AK3, EIF2S1, EIF4E, EIF4EBP1, EP300, ERN1, FADD, FAS, FASLG, FLNA, FOS, G3BP1, G3BP2, GRB2, HSPA5, IFIH1, IFITM1, IFITM2, IFITM3, IFITM5, IFNA1, IFNA10, IFNA14, IFNA16, IFNA17, IFNA2, IFNA21, IFNA4, IFNA5, IFNA6, IFNA7, IFNA8, IFNAR1, IFNAR2, IFNB1, IFNK, IFNW1, IKBKB, IKBKE, IKBKG, IL18, IL1B, IL6, IRF3, IRF9, JAK1, JUN, KRAS, LARP4B, M, MAP2K1, MAP2K2, MAP2K3, MAP2K4, MAP2K6, MAP2K7, MAP3K1, MAP3K7, MAPK1, MAPK10, MAPK11, MAPK12, MAPK13, MAPK14, MAPK3, MAPK8, MAPK9, MAS1, MAVS, MCL1, MYD88, N, NFKB1, NFKBIA, NLRP3, ORF4b, PABPC1, PARP1, PI4KB, PIK3CA, PIK3R1, PPP1CC, PPP1R15A, PPP2CA, PRKACA, PYCARD, RACK1, RAF1, RELA, REN, RIGI, RIPK1, S, SACM1L, SDCBP, SERPINE1, SMAD3, SMAD4, SMAD7, SOS1, STAT1, STAT2, STING1, TBK1, TGFB1, TGFB2, TGFB3, TGFBR1, TGFBR2, TICAM1, TLR1, TLR10, TLR2, TLR3, TLR4, TLR5, TLR6, TLR7, TLR8, TLR9, TMPRSS2, TNF, TNFRSF1A, TRADD, TRAF3, TRAF6, TYK2, XBP1, rep